A drug

Properties:
* Formula: C20H28N2O5S
* Exact mass: 408.1719
* Mol weight: 408.51

Efficacy:
* Antidysuria, alpha1-Adrenergic receptor antagonist

Targets:
* ADRA1

Pathways of the targets:
* cGMP-PKG signaling pathway (hsa04022)
* Neuroactive ligand-receptor interaction (hsa04080)
* Vascular smooth muscle contraction (hsa04270)

Class:
* Cardiovascular agent
* DG01466  Adrenergic receptor antagonist
* DG01465  alpha-Adrenergic receptor antagonist
* DG01457  alpha1-Adrenergic receptor antagonist

Name of this drug: Tamsulosin (INN)
KEGG drug D08560
Also called: Flomax (TN); Tamsulon (TN)

Classification:
* Anatomical Therapeutic Chemical (ATC) classification > G GENITO URINARY SYSTEM AND SEX HORMONES > G04 UROLOGICALS > G04C DRUGS USED IN BENIGN PROSTATIC HYPERTROPHY > G04CA Alpha-adrenoreceptor antagonists > G04CA02 Tamsulosin
* Drug groups > Cardiovascular agent > DG01466  Adrenergic receptor antagonist > DG01465  alpha-Adrenergic receptor antagonist > DG01457  alpha1-Adrenergic receptor antagonist > DG00490  Tamsulosin
* Target-based classification of drugs > G Protein-coupled receptors > Rhodopsin family > Adrenaline > ADRA1

Comment:
* Drug affecting the renal function and the urinary tract
* Same as: C07124
* ATC code: G04CA02
* Chemical structure group: DG00490
* Product (DG00490): D01024<JP/US>
* Product (mixture): D11389<US>

Cross-references:
* CAS: 106133-20-4
* PubChem: 96025245
* PDB-CCD: JGX[PDBj]
* LigandBox: D08560
* NIKKAJI: J340.699G
